# alpha-D-galactosyl-(1->3)-[alpha-L-fucosyl-(1->2)]-beta-D-galactosyl-(1->3)-N-acetyl-beta-D-galactosaminyl-(1->4)-[N-acetyl-alpha-neuraminosyl-(2->3)]-beta-D-galactosyl-(1->4)-beta-D-glucosyl-(11')-ceramide(1-)

SwissLipids class SLM:000782040.
Parent class: Ganglioside
Formula: C53H86N3O40R2
SMILES: O([C@@H]1[C@H](O[C@@H](OC[C@@H]([C@@H](*)O)NC(*)=O)[C@@H]([C@H]1O)O)CO)[C@H]2[C@@H]([C@H]([C@H]([C@H](O2)CO)O[C@H]3[C@@H]([C@H]([C@H]([C@H](O3)CO)O)O[C@H]4[C@@H]([C@H]([C@H]([C@H](O4)CO)O)O[C@@H]5[C@@H]([C@H]([C@H]([C@H](O5)CO)O)O)O)O[C@@H]6O[C@H]([C@H]([C@H]([C@@H]6O)O)O)C)NC(C)=O)O[C@@]7(C[C@@H]([C@H]([C@@](O7)([C@@H]([C@@H](CO)O)O)[H])NC(C)=O)O)C(=O)[O-])O
ChEBI: CHEBI:142289
Subclasses: Ganglioside Fuc(Gal)-GM1(d18:1(4E)); Ganglioside Fuc(Gal)-GM1(d18:0); Ganglioside Fuc(Gal)-GM1(t18:0); Ganglioside Fuc(Gal)-GM1(d20:0); Ganglioside Fuc(Gal)-GM1(d20:1(4E)); Ganglioside Fuc(Gal)-GM1(t20:0)